Candidate Homo sapiens genes, from OCR of the figure and alias matching: CHUK, NMUR1, CARD10, EGFR, BCL10, PRKD3, PLCB1, PLCB2, IKBKG, PRKCD, PRKCE, PRKCG, PRKCI, PRKCQ, PRKCZ, PLCG2, PRKCA, PLCB3, PLCB4, PLCG1, PRKCB, PRKCH

Caption: Schematic of GPCR/EGFR-CARMA3 signaling pathway leading to NF-κB activation. In cancer cells and endothelial cells, stimulations of the surface receptor EGFR and GPCR trigger the proximal signaling, leading to activation of phospholipase C (PLC) and protein kinase C (PKC). The activated PKC further phosphorylates CARMA3 and enables CARMA3 to form the CBM complex through interaction with the downstream Bcl10 and MALT1. Formation of the CBM complex leads to activation of the IKK complex through NEMO polyubiquitination. Ub, ubiquitination; p, phosphorylation.
Paper: CARMA3: Scaffold Protein Involved in NF-κB Signaling. Shilei Zhang, et al. Front Immunol. 2019;10:176. PMC6381293, Figure 2
Pathway figure: GPCR/EGFR-CARMA3 signaling pathway leading to NFKB activation
